MNXR193098: reaction in the MetaNetX namespace

Reaction: a dec-9-enoyl-[acyl-carrier protein] + 2 an oxidized ferredoxin [iron-sulfur] cluster + 2 H2O = 2 a reduced ferredoxin [iron-sulfur] cluster + 2 H(+) + O-(S-decanoylpantetheine-4'-phosphoryl)-L-serine residue + O2
Mass and charge balanced.

The same reaction in each source database:
- MetaCyc RXN-21396: a decanoyl-[acp] + 2 a reduced ferredoxin [iron-sulfur] cluster + dioxygen + 2 H+ => a dec-9-enoyl-[acyl-carrier protein] + 2 an oxidized ferredoxin [iron-sulfur] cluster + 2 H2O
